# CD20-LCK-LYN-FYN-p75/80 complex, (Raji human B cell line)

Organism: Homo sapiens

## Subunits
Tyrosine-protein kinase Fyn (FYN, UniProt P06241), EC 2.7.10.2. Implicated in the control of cell growth. Plays a role in the regulation of intracellular calcium levels, with isoform 2 showing the greater ability to mobilize cytoplasmic calcium in comparison to isoform 1. Required in brain development and mature brain function with important roles in the regulation of axon growth, axon guidance, and neurite extension. Blocks axon outgrowth and attraction induced by NTN1 by phosphorylating its receptor DDC
Tyrosine-protein kinase Lck (LCK, UniProt P06239), EC 2.7.10.2. Tyrosine kinase that plays an essential role for the selection and maturation of developing T-cell in the thymus and in mature T-cell function. Is constitutively associated with the cytoplasmic portions of the CD4 and CD8 surface receptors and plays a key role in T-cell antigen receptor(TCR)-linked signal transduction pathways. Association of the TCR with a peptide antigen-bound MHC complex facilitates the interaction of CD4 and CD8 with MHC class II and class I molecules, respectively, and thereby recruits the associated LCK to the vicinity of the TCR/CD3 complex. LCK then phosphorylates tyrosines residues within the immunoreceptor tyrosines-based activation motifs (ITAMs) in the cytoplasmic tails of the TCRgamma chains and CD3 subunits, initiating the TCR/CD3 signaling pathway. In addition, contributes to signaling by other receptor molecules. Associates directly with the cytoplasmic tail of CD2, and upon engagement of the CD2 molecule, LCK undergoes hyperphosphorylation and activation. Also plays a role in the IL2 receptor-linked signaling pathway that controls T-cell proliferative response. Binding of IL2 to its receptor results in increased activity of LCK. Is expressed at all stages of thymocyte development and is required for the regulation of maturation events that are governed by both pre-TCR and mature alpha beta TCR
Tyrosine-protein kinase Lyn (LYN, UniProt P07948), EC 2.7.10.2
B-lymphocyte antigen CD20 (MS4A1, UniProt P11836). This protein may be involved in the regulation of B-cell activation and proliferation.